References for The H+ or Na+-translocating NADH Dehydrogenase (NDH) Family (TC 3.D.1)

Abdrakhmanova, A., V. Zickermann, M. Bostina, M. Radermacher, H. Schägger, S. Kerscher, and U. Brandt. (2004). Subunit composition of mitochondrial complex I from the yeast Yarrowia lipolytica. Biochim. Biophys. Acta. 1658: 148-156.
Bagramyan, K., A. Vassilian, N. Mnatsakanyan, and A. Trchounian. (2001). Participation of hyf-encoded hydrogenase 4 in molecular hydrogen release coupled with proton-potassium exchange in Escherichia coli. Membr Cell Biol 14: 749-763.
Bagramyan, K., N. Mnatsakanyan, A. Poladian, A. Vassilian, and A. Trchounian. (2002). The roles of hydrogenases 3 and 4, and the F0F1-ATPase, in H2 production by Escherichia coli at alkaline and acidic pH. FEBS Lett. 516: 172-178.
Baradaran, R., J.M. Berrisford, G.S. Minhas, and L.A. Sazanov. (2013). Crystal structure of the entire respiratory complex I. Nature 494: 443-448.
Barquera, B., P. Hellwig, W. Zhou, J.E. Morgan, C.C. Häse, K.K. Gosink, M. Nilges, P.J. Bruesehoff, A. Roth, C.R.D. Lancaster, and R.B. Gennis. (2002). Purification and characterization of the recombinant Na+-translocating NADH:quinone oxidoreductase from Vibrio cholerae. Biochemistry 41: 3781-3789.
Batista, A.P. and M.M. Pereira. (2011). Sodium influence on energy transduction by complexes I from Escherichia coli and Paracoccus denitrificans. Biochim. Biophys. Acta. 1807: 286-292.
Berrisford, J.M., R. Baradaran, and L.A. Sazanov. (2016). Structure of bacterial respiratory complex I. Biochim. Biophys. Acta. 1857: 892-901.
Besse, L., A. Besse, S.C. Stolze, A. Sobh, E.A. Zaal, A.J. van der Ham, M. Ruiz, S. Phuyal, L. Büchler, M. Sathianathan, B.I. Florea, J. Borén, M. Ståhlman, J. Huber, A. Bolomsky, H. Ludwig, J.T. Hannich, A. Loguinov, B. Everts, C.R. Berkers, M. Pilon, H. Farhan, C.D. Vulpe, H.S. Overkleeft, and C. Driessen. (2021). Treatment with HIV-Protease Inhibitor Nelfinavir Identifies Membrane Lipid Composition and Fluidity as a Therapeutic Target in Advanced Multiple Myeloma. Cancer Res 81: 4581-4593.
Birrell, J.A. and J. Hirst. (2010). Truncation of subunit ND2 disrupts the threefold symmetry of the antiporter-like subunits in complex I from higher metazoans. FEBS Lett. 584: 4247-4252.
Brandt, U. (1997). Proton-translocation by membrane-bound NADH:ubiquinone-oxidoreductase (complex I) through redox-gated ligand conduction. Biochim Biophys Acta 1318: 79-91.
Brandt, U. (2006). Energy converting NADH:quinone oxidoreductase (complex I). Annu. Rev. Biochem. 75:69-92.
Caporali, L., L. Iommarini, C. La Morgia, A. Olivieri, A. Achilli, A. Maresca, M.L. Valentino, M. Capristo, F. Tagliavini, V. Del Dotto, C. Zanna, R. Liguori, P. Barboni, M. Carbonelli, V. Cocetta, M. Montopoli, A. Martinuzzi, G. Cenacchi, G. De Michele, F. Testa, A. Nesti, F. Simonelli, A.M. Porcelli, A. Torroni, and V. Carelli. (2018). Peculiar combinations of individually non-pathogenic missense mitochondrial DNA variants cause low penetrance Leber''s hereditary optic neuropathy. PLoS Genet 14: e1007210. [Epub: Ahead of Print]
Cardol, P., F. Vanrobaeys, B. Devreese, J. Van Beeumen, R.F. Matagne, and C. Remacle. (2004). Higher plant-like subunit composition of mitochondrial complex I from Chlamydomonas reinhardtii: 31 conserved components among eukaryotes. Biochim. Biophys. Acta. 1658:212-224.
Dudkina NV., Kouril R., Peters K., Braun HP. and Boekema EJ. (2010). Structure and function of mitochondrial supercomplexes. Biochim Biophys Acta. 1797(6-7):664-70.
Efremov, R.G. and L.A. Sazanov. (2011). Respiratory complex I: 'steam engine' of the cell? Curr. Opin. Struct. Biol. 21: 532-540.
Efremov, R.G. and L.A. Sazanov. (2011). Structure of the membrane domain of respiratory complex I. Nature 476: 414-420.
Efremov, R.G., R. Baradaran, and L.A. Sazanov. (2010). The architecture of respiratory complex I. Nature 465: 441-445.
Eisermann, J., Y. Liang, J.J. Wright, E. Clifford, J.D.E.T. Wilton-Ely, M.K. Kuimova, and M.M. Roessler. (2024). The Effect of Reactive Oxygen Species on Respiratory Complex I Activity in Liposomes. Chemistry 30: e202402035.
Fearnley, I.M. and J.E. Walker. (1992). Conservation of sequences of subunits of mitochondrial complex I and their relationships with other proteins. Biochim. Biophys. Acta 1140: 105-134.
Fiedorczuk, K., J.A. Letts, G. Degliesposti, K. Kaszuba, M. Skehel, and L.A. Sazanov. (2016). Atomic structure of the entire mammalian mitochondrial complex I. Nature 538: 406-410.
Forzi, L., J. Koch, A.M. Guss, C.G. Radosevich, W.W. Metcalf, and R. Hedderich. (2005). Assignment of the [4Fe-4S] clusters of Ech hydrogenase from Methanosarcina barkeri to individual subunits via the characterization of site-directed mutants. FEBS J. 272: 4741-4753.
Fox, J.D., R.L. Kerby, G.P. Roberts, and P.W. Ludden. (1996b). Characterization of the CO-induced, CO-tolerant hydrogenase from Rhodospirillum rubrum and the gene encoding the large subunit of the enzyme. J. Bacteriol. 178: 1515-1524.
Fox, J.D., Y. He, D. Shelver, G.P. Roberts, and P.W. Ludden. (1996a). Characterization of the region encoding the CO-induced hydrogenase of Rhodospirillum rubrum. J. Bacteriol. 178: 6200-6208.
Friedrich, T. (1998). The NADH:ubiquinone oxidoreductase (complex I) from Escherichia coli. Biochim. Biophys. Acta 1364: 134-146.
Friedrich, T. and D. Scheide. (2000). The respiratory complex I of bacteria, archaea and eukarya and its module common with membrane-bound multisubunit hydrogenases. FEBS Lett. 479: 1-5.
Friedrich, T., B. Brors, P. Hellwig, L. Kintscher, T. Rasmussen, D. Scheide, U. Schulte, W. Mäntele, and H. Weiss. (2000). Characterization of two novel redox groups in the respiratory NADH: ubiquinone oxidoreductase (complex I). Biochim. Biophys. Acta 1459: 305-309.
Gabaldón, T., D. Rainey, and M.A. Huynen. (2005). Tracing the evolution of a large protein complex in the eukaryotes, NADH:ubiquinone oxidoreductase (Complex I). J. Mol. Biol. 348: 857-870.
Gemperli, A.C., C. Schaffitzel, C. Jakob, and J. Steuber. (2007). Transport of Na+ and K (+) by an antiporter-related subunit from the Escherichia coli NADH dehydrogenase I produced in Saccharomyces cerevisiae. Arch. Microbiol. 188: 509-521.
Gemperli, A.C., P. Dimroth, and J. Steuber. (2003). Sodium ion cycling mediates energy coupling between complex I and ATP synthase. Proc. Natl. Acad. Sci. USA 100: 839-844.
Gennis, R.B. and V. Stewart. (1996). Respiration. In: F.C. Neidardt et al. (eds.), Escherichia coli and Salmonella. Cellular and Molecular Biology, Vol. 1, 2nd Ed. Washington, DC: ASM Press, pp. 217-261.
Goolab, S., K. Terburgh, C. du Plessis, J. Scholefield, and R. Louw. (2025). CRISPR-Cas9 mediated knockout of NDUFS4 in human iPSCs: A model for mitochondrial complex I deficiency. Biochim. Biophys. Acta. Mol Basis Dis 1871: 167569.
Gray, M.W., B.F. Lang, and G. Burger. (2004). Mitochondria of protists. Annu. Rev. Genet. 38:477-524.
Green, D.R. (2024). Meeting metformin again for the first time. Sci Adv 10: eadu7436.
Grigorieff, N. (1999). Structure of the respiratory NADH:ubiquinone oxidoreductase (complex I). Curr. Opin. Struc. Biol. 9: 476-483.
Grivennikova, V.G., G.V. Gladyshev, T.V. Zharova, and V.B. Borisov. (2024). Proton-Translocating NADH-Ubiquinone Oxidoreductase: Interaction with Artificial Electron Acceptors, Inhibitors, and Potential Medicines. Int J Mol Sci 25:.
Gu, J., M. Wu, R. Guo, K. Yan, J. Lei, N. Gao, and M. Yang. (2016). The architecture of the mammalian respirasome. Nature 537: 639-643.
Gupta, C., U. Khaniya, C.K. Chan, F. Dehez, M. Shekhar, M.R. Gunner, L. Sazanov, C. Chipot, and A. Singharoy. (2020). Charge Transfer and Chemo-Mechanical Coupling in Respiratory Complex I. J. Am. Chem. Soc. 142: 9220-9230.
Hau, J.L., L. Schleicher, S. Herdan, J. Simon, J. Seifert, G. Fritz, and J. Steuber. (2023). Functionality of the Na-translocating NADH:quinone oxidoreductase and quinol:fumarate reductase from Prevotella bryantii inferred from homology modeling. Arch. Microbiol. 206: 32.
Hedderich, R. and L. Forzi. (2005). Energy-converting [NiFe] hydrogenases: more than just H2 activation. J. Mol. Microbiol. Biotechnol. 10: 92-104.
Hirst, J. (2003). The dichotomy of complex I: a sodium ion pump or a proton pump. Proc. Natl. Acad. Sci. USA 100: 773-775.
Hirst, J. (2010). Towards the molecular mechanism of respiratory complex I. Biochem. J. 425: 327-339.
Hunte, C., V. Zickermann, and U. Brandt. (2010). Functional modules and structural basis of conformational coupling in mitochondrial complex I. Science 329: 448-451.
Ishikawa, N., A. Takabayashi, S. Ishida, Y. Hano, T. Endo, and F. Sato. (2008). NDF6: a thylakoid protein specific to terrestrial plants is essential for activity of chloroplastic NAD(P)H dehydrogenase in Arabidopsis. Plant Cell Physiol. 49: 1066-1073.
Ishikawa-Fukuda, M., J.I. Kishikawa, T. Masuya, T. Ito, N.L. Butler, D. McFee, T. Kato, B. Barquera, H. Miyoshi, and M. Murai. (2025). Structural Elucidation of the Mechanism for Inhibitor Resistance in the Na-Translocating NADH-Ubiquinone Oxidoreductase from. Biochemistry 64: 1963-1972.
Kim, H., P. Saura, M.C. Pöverlein, A.P. Gamiz-Hernandez, and V.R.I. Kaila. (2023). Quinone Catalysis Modulates Proton Transfer Reactions in the Membrane Domain of Respiratory Complex I. J. Am. Chem. Soc. 145: 17075-17086.
Koçak, A., E. Uyur Yalçin, N. Eldeş Hacifazlioğlu, &.#.3.0.4.;. Taş, R. Göçmen, and B. Konuşkan. (2025). When the Expected Scenario Did Not Occur: A Novel Mutation Resembling Neuromyelitis Optica Spectrum Disorder. J Child Neurol 40: 379-382.
Kolata, P. and R.G. Efremov. (2021). Structure of respiratory complex I reconstituted into lipid nanodiscs reveals an uncoupled conformation. Elife 10:.
Krebs, W., J. Steuber, A.C. Gemperli, and P. Dimroth. (1999). Na+ translocation by the NADH: ubiquinone oxidoreductase (complex I) from Klebsiella pneumoniae. Mol. Microbiol. 33: 590-598.
Kühlbrandt, W., L.A.M. Carreira, and &.#.2.1.4.;. Yildiz. (2025). Cryo-EM of Mitochondrial Complex I and ATP Synthase. Annu Rev Biophys 54: 209-226.
Künkel, A., J.A. Vorholt, R.K. Thauer, and R. Hedderich. (1998). An Escherichia coli hydrogenase-3-type hydrogenase in methanogenic archaea. Eur. J. Biochem. 252: 467-476.
Letts, J.A., K. Fiedorczuk, and L.A. Sazanov. (2016). The architecture of respiratory supercomplexes. Nature 537: 644-648.
Lin, P.C., A. Puhar, and J. Steuber. (2008). NADH oxidation drives respiratory Na+ transport in mitochondria from Yarrowia lipolytica. Arch. Microbiol. 190: 471-480.
Lu, H. and X. Cao. (2008). GRIM-19 is essential for maintenance of mitochondrial membrane potential. Mol. Biol. Cell 19: 1893-1902.
Lv, Q., L. Yan, J. Wang, J. Feng, L. Gao, L. Qiu, W. Chao, Y.L. Qin, and Y. Jiang. (2023). Combined Transcriptome and Metabolome Analysis Reveals That the Potent Antifungal Pyrylium Salt Inhibits Mitochondrial Complex I in Candida albicans. Microbiol Spectr e0320922. [Epub: Ahead of Print]
Masuya, T., S. Uno, M. Murai, and H. Miyoshi. (2021). Pinpoint Dual Chemical Cross-Linking Explores the Structural Dynamics of the Ubiquinone Reaction Site in Mitochondrial Complex I. Biochemistry 60: 813-824.
McDowall, J.S., B.J. Murphy, M. Haumann, T. Palmer, F.A. Armstrong, and F. Sargent. (2014). Bacterial formate hydrogenlyase complex. Proc. Natl. Acad. Sci. USA 111: E3948-3956.
Murai, M. (2020). Exploring the binding pocket of quinone/inhibitors in mitochondrial respiratory complex I by chemical biology approaches. Biosci. Biotechnol. Biochem. 84: 1322-1331.
Nakamaru-Ogiso, E., M.C. Kao, H. Chen, S.C. Sinha, T. Yagi, and T. Ohnishi. (2010). The membrane subunit NuoL(ND5) is involved in the indirect proton pumping mechanism of Escherichia coli complex I. J. Biol. Chem. 285: 39070-39078.
Ohnishi, T., S.T. Ohnishi, and J.C. Salerno. (2018). Five decades of research on mitochondrial NADH-quinone oxidoreductase (complex I). Biol Chem. [Epub: Ahead of Print]
Padavannil, A., A. Murari, S.K. Rhooms, E. Owusu-Ansah, and J.A. Letts. (2023). Resting mitochondrial complex I from adopts a helix-locked state. Elife 12:.
Pandya, B.U., N.A. Takyi, A.R. Vosoughi, E.A. Margolin, and J.A. Micieli. (2024). Novel Mutations in the ND5 Gene Associated With Leber Hereditary Optic Neuropathy. J Neuroophthalmol 44: e227-e229.
Panov, A.V. (2024). The Structure of the Cardiac Mitochondria Respirasome Is Adapted for the β-Oxidation of Fatty Acids. Int J Mol Sci 25:.
Peng, L., H. Yamamoto, and T. Shikanai. (2011). Structure and biogenesis of the chloroplast NAD(P)H dehydrogenase complex. Biochim. Biophys. Acta. 1807: 945-953.
Roca, F.J., L.J. Whitworth, H.A. Prag, M.P. Murphy, and L. Ramakrishnan. (2022). Tumor necrosis factor induces pathogenic mitochondrial ROS in tuberculosis through reverse electron transport. Science 376: eabh2841.
Röpke, M., P. Saura, D. Riepl, M.C. Pöverlein, and V.R.I. Kaila. (2020). Functional Water Wires Catalyze Long-Range Proton Pumping in the Mammalian Respiratory Complex I. J. Am. Chem. Soc. 142: 21758-21766.
Sapra, R., K. Bagramyan, and M.W.W. Adams. (2003). A simple energy-conserving system: proton reduction coupled to proton translocation. Proc. Natl. Acad. Sci. USA 100: 7545-7550.
Sato, M., P.K. Sinha, J. Torres-Bacete, A. Matsuno-Yagi, and T. Yagi. (2013). Energy transducing roles of antiporter-like subunits in Escherichia coli NDH-1 with main focus on subunit NuoN (ND2). J. Biol. Chem. 288: 24705-24716.
Sazanov, L.A. (2015). A giant molecular proton pump: structure and mechanism of respiratory complex I. Nat Rev Mol. Cell Biol. 16: 375-388.
Sazanov, L.A., R. Baradaran, R.G. Efremov, J.M. Berrisford, and G. Minhas. (2013). A long road towards the structure of respiratory complex I, a giant molecular proton pump. Biochem Soc Trans 41: 1265-1271.
Schafer, E., N.A. Dencher, J. Vonck, and D.N. Parcej. (2007). Three-dimensional structure of the respiratory chain supercomplex I1III2IV1 from bovine heart mitochondria. Biochemistry. 46(44):12579-12585.
Schuller, J.M., J.A. Birrell, H. Tanaka, T. Konuma, H. Wulfhorst, N. Cox, S.K. Schuller, J. Thiemann, W. Lubitz, P. Sétif, T. Ikegami, B.D. Engel, G. Kurisu, and M.M. Nowaczyk. (2019). Structural adaptations of photosynthetic complex I enable ferredoxin-dependent electron transfer. Science 363: 257-260.
Siletsky, S.A. and V.B. Borisov. (2021). Proton Pumping and Non-Pumping Terminal Respiratory Oxidases: Active Sites Intermediates of These Molecular Machines and Their Derivatives. Int J Mol Sci 22:.
Skemiene, K., E. Rekuviene, A. Jekabsone, P. Cizas, R. Morkuniene, and V. Borutaite. (2020). Comparison of Effects of Metformin, Phenformin, and Inhibitors of Mitochondrial Complex I on Mitochondrial Permeability Transition and Ischemic Brain Injury. Biomolecules 10:.
Soboh, B., D. Linder, and R. Hedderich. (2002). Purification and catalytic properties of a CO-oxidizing:H2-evolving enzyme complex from Carboxydothermus hydrogenoformans. Eur. J. Biochem. 269: 5712-5721.
Soboh, B., D. Linder, and R. Hedderich. (2004). A multisubunit membrane-bound [NiFe] hydrogenase and an NADH-dependent Fe-only hydrogenase in the fermenting bacterium Thermoanaerobacter tengcongensis. Microbiology 150: 2451-2463.
Sousa, J.S., E. D''Imprima, and J. Vonck. (2018). Mitochondrial Respiratory Chain Complexes. Subcell Biochem 87: 167-227.
Steffen, W. and J. Steuber. (2013). Cation transport by the respiratory NADH:quinone oxidoreductase (complex I): facts and hypotheses. Biochem Soc Trans 41: 1280-1287.
Steuber, J., C. Schmid, M. Rufibach, and P. Dimroth. (2000). Na+ translocation by complex I (NADH: quinone oxidoreductase) of Escherichia coli. Mol. Microbiol. 35: 428-434.
Stroud, D.A., E.E. Surgenor, L.E. Formosa, B. Reljic, A.E. Frazier, M.G. Dibley, L.D. Osellame, T. Stait, T.H. Beilharz, D.R. Thorburn, A. Salim, and M.T. Ryan. (2016). Accessory subunits are integral for assembly and function of human mitochondrial complex I. Nature. [Epub: Ahead of Print]
Sung, A.Y., R.M. Guerra, L.H. Steenberge, C.L. Alston, K. Murayama, Y. Okazaki, M. Shimura, H. Prokisch, D. Ghezzi, A. Torraco, R. Carrozzo, A. Rötig, R.W. Taylor, J.L. Keck, and D.J. Pagliarini. (2024). Systematic analysis of NDUFAF6 in complex I assembly and mitochondrial disease. Nat Metab 6: 1128-1142.
Tocilescu MA., Zickermann V., Zwicker K. and Brandt U. (2010). Quinone binding and reduction by respiratory complex I. Biochim Biophys Acta. 1797(12):1883-90.
Treberg, J.R., C.L. Quinlan, and M.D. Brand. (2011). Evidence for two sites of superoxide production by mitochondrial NADH-ubiquinone oxidoreductase (complex I). J. Biol. Chem. 286: 27103-27110.
Verkhovskaya, M. and D.A. Bloch. (2013). Energy-converting respiratory Complex I: on the way to the molecular mechanism of the proton pump. Int J Biochem. Cell Biol. 45: 491-511.
Vilhjálmsdóttir, J., A.L. Johansson, and P. Brzezinski. (2015). Structural Changes and Proton Transfer in Cytochrome c Oxidase. Sci Rep 5: 12047.
Vinothkumar, K.R., J. Zhu, and J. Hirst. (2014). Architecture of mammalian respiratory complex I. Nature 515: 80-84.
Walker, J.E. (1992). The NADH:ubiquinone oxidoreductase (complex I) of respiratory chains. Quart. Rev. Biophys. 25: 253-324.
Weerakoon, D.R., and J.W. Olson. (2008). The Campylobacter jejuni NADH:ubiquinone oxidoreductase (complex I) utilizes flavodoxin rather than NADH. J. Bacteriol. 190: 915-925.
Weidner, U., S. Geier, A. Ptock, T. Friedrich, H. Leif, and H. Weiss. (1993). The gene locus of the proton-translocating NADH:ubiquinone oxidoreductase in Escherichia coli. J. Mol. Biol. 233: 109-122.
Welte C. and Deppenmeier U. (2014). Bioenergetics and anaerobic respiratory chains of aceticlastic methanogens. Biochim Biophys Acta. 1837(7):1130-47.
Welte, C., C. Krätzer, and U. Deppenmeier. (2010). Involvement of Ech hydrogenase in energy conservation of Methanosarcina mazei. FEBS J. 277: 3396-3403.
Yagi, T., T. Yano, and A. Matsuno-Yagi. (1993). Characteristics of the energy-transducing NADH-quinone oxidoreductase of Paracoccus denitrificans as revealed by biochemical, biophysical and molecular biological approaches. J. Bioener. Biomembr. 25: 339-345.
Yagi, T., T. Yano, S. Di Bernardo, and A. Matsuno-Yagi. (1998). Procaryotic complex I (NDH-1), an overview. Biochim. Biophys. Acta 1364: 125-133.
Zickermann, V., C. Wirth, H. Nasiri, K. Siegmund, H. Schwalbe, C. Hunte, and U. Brandt. (2015). Structural biology. Mechanistic insight from the crystal structure of mitochondrial complex I. Science 347: 44-49.